A lipid-related gene of Rattus norvegicus (LIPID MAPS Proteome Database).

Summary: endoplasmic reticulum protein that blocks proteolytic activation of sterol regulatory element-binding proteins [RGD, Feb 2006]
Function: Mediates feedback control of cholesterol synthesis by controlling SCAP and HMGCR. Functions by blocking the processing of sterol regulatory element-binding proteins (SREBPs). Capable of retaining the SCAP-SREBF2 complex in the ER thus preventing it from escorting SREBPs to the Golgi. Seems to regulate the ubiquitin-mediated proteasomal degradation of HMGCR (By similarity)
Similarity: Belongs to the INSIG family
Subcellular Location: Endoplasmic reticulum membrane {ECO:0000250}; Multi-pass membrane protein .
Subunit: Binds to the SCAP-SREBF2 complex only in the presence of sterols. Interacts with RNF139 (By similarity)
Reactome pathways: Metabolism; Metabolism of lipids and lipoproteins; Regulation of cholesterol biosynthesis by SREBP (SREBF)
GO function: transcription factor binding (IDA)
GO process: cholesterol biosynthetic process (IEA); cranial suture morphogenesis (IEA); inner ear morphogenesis (IEA); middle ear morphogenesis (IEA); negative regulation of fatty acid biosynthetic process (IEA); negative regulation of steroid biosynthetic process (IEA); palate development (IEA); response to fatty acid (IEP); response to insulin (IEP); response to lipid (IEP); SREBP signaling pathway (IEA); triglyceride metabolic process (IEA)
GO component: endoplasmic reticulum (IDA); SREBP-SCAP-Insig complex (IEA)
Domains: Insulin-induced protein family

Together, these records describe Insig2, insulin induced gene 2 (Rattus norvegicus).